RHEA:19105: aminobutyraldehyde dehydrogenase

Enzyme classification: EC 1.2.1.19, aminobutyraldehyde dehydrogenase
Equation: 4-aminobutanal + NAD(+) + H2O = 4-aminobutanoate + NADH + 2 H(+)
Left side:
- 4-aminobutanal [4-ammoniobutanal]: CHEBI:58264; formula C4H10NO, charge 1; SMILES [NH3+]CCCC=O
- NAD(+) [NAD(1−)]: CHEBI:57540; formula C21H26N7O14P2, charge -1; SMILES NC(=O)c1ccc[n+]([C@@H]2O[C@H](COP(=O)([O-])OP(=O)([O-])OC[C@H]3O[C@@H](n4cnc5c(N)ncnc54)[C@H](O)[C@@H]3O)[C@@H](O)[C@H]2O)c1
- H2O [water]: CHEBI:15377; formula H2O, charge 0; SMILES O
Right side:
- 4-aminobutanoate [γ-aminobutyric acid zwitterion]: CHEBI:59888; formula C4H9NO2, charge 0; SMILES [NH3+]CCCC(=O)[O-]
- NADH [NADH(2−)]: CHEBI:57945; formula C21H27N7O14P2, charge -2; SMILES NC(=O)C1=CN([C@@H]2O[C@H](COP(=O)([O-])OP(=O)([O-])OC[C@H]3O[C@@H](n4cnc5c(N)ncnc54)[C@H](O)[C@@H]3O)[C@@H](O)[C@H]2O)C=CC1
- 2 x H(+) [hydron]: CHEBI:15378; formula H, charge 1; SMILES [H+]
Reaction SMILES (left to right): [H]C(=O)CCC[NH3+].NC(=O)C1=CC=C[N+]([C@@H]2O[C@H](COP(=O)([O-])OP(=O)([O-])OC[C@H]3O[C@@H](N4C=NC5=C4N=CN=C5N)[C@H](O)[C@@H]3O)[C@@H](O)[C@H]2O)=C1.[H]O[H]>>[NH3+]CCCC(=O)[O-].NC(=O)C1=CN([C@@H]2O[C@H](COP(=O)([O-])OP(=O)([O-])OC[C@H]3O[C@@H](N4C=NC5=C4N=CN=C5N)[C@H](O)[C@@H]3O)[C@@H](O)[C@H]2O)C=CC1.[H+].[H+]
Status: approved, chemically balanced.
Gene Ontology function: GO:0019145 aminobutyraldehyde dehydrogenase (NAD+) activity
Cross-references: EcoCyc AMINOBUTDEHYDROG-RXN; MetaCyc AMINOBUTDEHYDROG-RXN; KEGG R02549
Specific form of: an aldehyde + NAD(+) + H2O = a carboxylate + NADH + 2 H(+) (RHEA:16185)

Enzymes curated in Swiss-Prot (74 proteins, 55 organisms):
- Arabidopsis thaliana (Mouse-ear cress): ALDH10A8, Aminoaldehyde dehydrogenase ALDH10A8, chloroplastic (Q9S795; physiological direction left-to-right; experimental; PMID:27725774, PMID:32845293); ALDH10A9, Aminoaldehyde dehydrogenase ALDH10A9, peroxisomal (Q9STS1; physiological direction left-to-right; experimental; PMID:21053011, PMID:27725774, PMID:32845293)
- Bos taurus (Bovine): ALDH2, Aldehyde dehydrogenase, mitochondrial (P20000; physiological direction left-to-right; experimental; PMID:1449496); ALDH1A1, Aldehyde dehydrogenase 1A1 (P48644; physiological direction left-to-right; by similarity); ALDH9A1, 4-trimethylaminobutyraldehyde dehydrogenase (Q2KJH9; by similarity)
- Escherichia coli (strain K12): puuC, Gamma-glutamyl-gamma-aminobutyraldehyde dehydrogenase (P23883; physiological direction left-to-right; experimental; PMID:22636776); patD, Gamma-aminobutyraldehyde dehydrogenase (P77674; physiological direction left-to-right; experimental; PMID:16023116, PMID:3510672)
- Homo sapiens (Human): ALDH1A1, Aldehyde dehydrogenase 1A1 (P00352; physiological direction left-to-right; by similarity); ALDH2, Aldehyde dehydrogenase, mitochondrial (P05091; physiological direction left-to-right; by similarity); ALDH9A1, 4-trimethylaminobutyraldehyde dehydrogenase (P49189; experimental; PMID:10702312, PMID:1799975, PMID:30914451, PMID:8645224)
- Malus domestica (Apple) (Pyrus malus): AMADH2, Aminoaldehyde dehydrogenase 2, peroxisomal (A0A0E3T3B5; physiological direction left-to-right; experimental; PMID:26296314); AMADH1, Aminoaldehyde dehydrogenase 1, peroxisomal (A0A0E3T552; physiological direction left-to-right; experimental; PMID:26296314)
- Pisum sativum (Garden pea) (Lathyrus oleraceus): AMADH1, Aminoaldehyde dehydrogenase 1, peroxisomal (Q8VWZ1; physiological direction left-to-right; experimental; PMID:20026072); AMADH2, Aminoaldehyde dehydrogenase 2, peroxisomal (Q93YB2; physiological direction left-to-right; experimental; PMID:20026072, PMID:21740525)
- Rattus norvegicus (Rat): Aldh2, Aldehyde dehydrogenase, mitochondrial (P11884; physiological direction left-to-right; by similarity); Aldh1a1, Aldehyde dehydrogenase 1A1 (P51647; physiological direction left-to-right; by similarity); Aldh9a1, 4-trimethylaminobutyraldehyde dehydrogenase (Q9JLJ3; experimental; PMID:10702312, PMID:1799975)
- Solanum lycopersicum (Tomato) (Lycopersicon esculentum): AMADH2, Aminoaldehyde dehydrogenase 2 (B6ECN9; physiological direction left-to-right; experimental; PMID:23408433); AMADH1, Aminoaldehyde dehydrogenase 1 (Q56R04; physiological direction left-to-right; experimental; PMID:23408433)
- Spinacia oleracea (Spinach): BADH, Aminoaldehyde dehydrogenase BADH (P17202; physiological direction left-to-right; experimental; PMID:22345508)
- Zea mays (Maize): AMADH1A, Aminoaldehyde dehydrogenase 1a (C0P9J6; physiological direction left-to-right; experimental; PMID:23408433); AMADH2, Aminoaldehyde dehydrogenase 2 (C6KEM4; physiological direction left-to-right; experimental; PMID:23408433); AMADH1B, Aminoaldehyde dehydrogenase 1b (G5DDC2; physiological direction left-to-right; experimental; PMID:23408433)
- Citrobacter koseri (strain ATCC BAA-895 / CDC 4225-83 / SGSC4696): patD, Gamma-aminobutyraldehyde dehydrogenase (A8AGJ9; physiological direction left-to-right; by sequence model)
- Enterobacter sp. (strain 638): patD, Gamma-aminobutyraldehyde dehydrogenase (A4WAR9; physiological direction left-to-right; by sequence model)
- Equus caballus (Horse): ALDH2, Aldehyde dehydrogenase, mitochondrial (P12762; physiological direction left-to-right; by similarity); ALDH1A1, Aldehyde dehydrogenase 1A1 (P15437; physiological direction left-to-right; by similarity)
- Escherichia coli (strain 55989 / EAEC): patD, Gamma-aminobutyraldehyde dehydrogenase (B7L6F9; physiological direction left-to-right; by sequence model)
- Escherichia coli (strain ATCC 8739 / DSM 1576 / NBRC 3972 / NCIMB 8545 / WDCM 00012 / Crooks): patD, Gamma-aminobutyraldehyde dehydrogenase (B1IS15; physiological direction left-to-right; by sequence model)
- Escherichia coli (strain K12 / DH10B): patD, Gamma-aminobutyraldehyde dehydrogenase (B1XDF5; physiological direction left-to-right; by sequence model)
- Escherichia coli (strain K12 / MC4100 / BW2952): patD, Gamma-aminobutyraldehyde dehydrogenase (C4ZVI3; physiological direction left-to-right; by sequence model)
- Escherichia coli (strain SE11): patD, Gamma-aminobutyraldehyde dehydrogenase (B6IAI9; physiological direction left-to-right; by sequence model)
- Escherichia coli (strain SMS-3-5 / SECEC): patD, Gamma-aminobutyraldehyde dehydrogenase (B1LFH3; physiological direction left-to-right; by sequence model)
- Escherichia coli (strain UTI89 / UPEC): patD, Gamma-aminobutyraldehyde dehydrogenase (Q1RBX3; physiological direction left-to-right; by sequence model)
- Escherichia coli O127:H6 (strain E2348/69 / EPEC): patD, Gamma-aminobutyraldehyde dehydrogenase (B7URJ0; physiological direction left-to-right; by sequence model)
- Escherichia coli O139:H28 (strain E24377A / ETEC): patD, Gamma-aminobutyraldehyde dehydrogenase (A7ZLN7; physiological direction left-to-right; by sequence model)
- Escherichia coli O157:H7: patD, Gamma-aminobutyraldehyde dehydrogenase (Q8X9W5; physiological direction left-to-right; by sequence model)
- Escherichia coli O157:H7 (strain EC4115 / EHEC): patD, Gamma-aminobutyraldehyde dehydrogenase (B5Z0W0; physiological direction left-to-right; by sequence model)
- Escherichia coli O17:K52:H18 (strain UMN026 / ExPEC): patD, Gamma-aminobutyraldehyde dehydrogenase (B7N4K1; physiological direction left-to-right; by sequence model)
- Escherichia coli O1:K1 / APEC: patD, Gamma-aminobutyraldehyde dehydrogenase (A1AB46; physiological direction left-to-right; by sequence model)
- Escherichia coli O45:K1 (strain S88 / ExPEC): patD, Gamma-aminobutyraldehyde dehydrogenase (B7MMS8; physiological direction left-to-right; by sequence model)
- Escherichia coli O6:H1 (strain CFT073 / ATCC 700928 / UPEC): patD, Gamma-aminobutyraldehyde dehydrogenase (Q8FHK7; physiological direction left-to-right; by sequence model)
- Escherichia coli O6:K15:H31 (strain 536 / UPEC): patD, Gamma-aminobutyraldehyde dehydrogenase (Q0THX6; physiological direction left-to-right; by sequence model)
- Escherichia coli O8 (strain IAI1): patD, Gamma-aminobutyraldehyde dehydrogenase (B7LZ33; physiological direction left-to-right; by sequence model)
- Escherichia coli O81 (strain ED1a): patD, Gamma-aminobutyraldehyde dehydrogenase (B7MUN0; physiological direction left-to-right; by sequence model)
- Escherichia coli O9:H4 (strain HS): patD, Gamma-aminobutyraldehyde dehydrogenase (A8A002; physiological direction left-to-right; by sequence model)
- Escherichia fergusonii (strain ATCC 35469 / DSM 13698 / CCUG 18766 / IAM 14443 / JCM 21226 / LMG 7866 / NBRC 102419 / NCTC 12128 / CDC 0568-73): patD, Gamma-aminobutyraldehyde dehydrogenase (B7LR95; physiological direction left-to-right; by sequence model)
- Gallus gallus (Chicken): ALDH1A1, Aldehyde dehydrogenase 1A1 (P27463; physiological direction left-to-right; by similarity)
- Macaca fascicularis (Crab-eating macaque) (Cynomolgus monkey): ALDH1A1, Aldehyde dehydrogenase 1A1 (Q8HYE4; physiological direction left-to-right; by similarity)
- Mesocricetus auratus (Golden hamster): ALDH2, Aldehyde dehydrogenase, mitochondrial (P81178; physiological direction left-to-right; by similarity); ALDH1A1, Aldehyde dehydrogenase 1A1 (P86886; physiological direction left-to-right; by similarity)
- Mus musculus (Mouse): Aldh1a1, Aldehyde dehydrogenase 1A1 (P24549; physiological direction left-to-right; curator inference; PMID:26430123); Aldh2, Aldehyde dehydrogenase, mitochondrial (P47738; physiological direction left-to-right; by similarity); Aldh9a1, 4-trimethylaminobutyraldehyde dehydrogenase (Q9JLJ2; by similarity)
- Oryctolagus cuniculus (Rabbit): ALDH1A1, Aldehyde dehydrogenase 1A1 (Q8MI17; physiological direction left-to-right; by similarity)
- Ovis aries (Sheep): ALDH1A1, Aldehyde dehydrogenase 1A1 (P51977; physiological direction left-to-right; by similarity)
- Pectobacterium atrosepticum (strain SCRI 1043 / ATCC BAA-672) (Erwinia carotovora subsp. atroseptica): patD, Gamma-aminobutyraldehyde dehydrogenase (Q6D6Y7; physiological direction left-to-right; by sequence model)
- Pectobacterium carotovorum subsp. carotovorum (strain PC1): patD, Gamma-aminobutyraldehyde dehydrogenase (C6DD82; physiological direction left-to-right; by sequence model)
- Pongo abelii (Sumatran orangutan) (Pongo pygmaeus abelii): ALDH9A1, 4-trimethylaminobutyraldehyde dehydrogenase (Q5R8A4; by similarity); ALDH2, Aldehyde dehydrogenase, mitochondrial (Q5RF00; physiological direction left-to-right; by similarity)
- Salmonella arizonae (strain ATCC BAA-731 / CDC346-86 / RSK2980): patD, Gamma-aminobutyraldehyde dehydrogenase (A9MQY3; physiological direction left-to-right; by sequence model)
- Salmonella choleraesuis (strain SC-B67): patD, Gamma-aminobutyraldehyde dehydrogenase (Q57P61; physiological direction left-to-right; by sequence model)
- Salmonella paratyphi A (strain ATCC 9150 / SARB42): patD, Gamma-aminobutyraldehyde dehydrogenase (Q5PHV8; physiological direction left-to-right; by sequence model)
- Salmonella paratyphi B (strain ATCC BAA-1250 / SPB7): patD, Gamma-aminobutyraldehyde dehydrogenase (A9MYQ4; physiological direction left-to-right; by sequence model)
- Salmonella paratyphi C (strain RKS4594): patD, Gamma-aminobutyraldehyde dehydrogenase (C0Q4N4; physiological direction left-to-right; by sequence model)
- Salmonella typhi: patD, Gamma-aminobutyraldehyde dehydrogenase (Q8Z747; physiological direction left-to-right; by sequence model)
- Salmonella typhimurium (strain LT2 / SGSC1412 / ATCC 700720): patD, Gamma-aminobutyraldehyde dehydrogenase (Q8ZPC9; physiological direction left-to-right; by sequence model)
- Serratia proteamaculans (strain 568): patD, Gamma-aminobutyraldehyde dehydrogenase (A8GHZ8; physiological direction left-to-right; by sequence model)
- Shigella dysenteriae serotype 1 (strain Sd197): patD, Gamma-aminobutyraldehyde dehydrogenase (Q32FQ5; physiological direction left-to-right; by sequence model)
- Shigella flexneri: patD, Gamma-aminobutyraldehyde dehydrogenase (Q83R90; physiological direction left-to-right; by sequence model)
- Shigella flexneri serotype 5b (strain 8401): patD, Gamma-aminobutyraldehyde dehydrogenase (Q0T431; physiological direction left-to-right; by sequence model)
- Shigella sonnei (strain Ss046): patD, Gamma-aminobutyraldehyde dehydrogenase (Q3Z1H6; physiological direction left-to-right; by sequence model)
- Sus scrofa (Pig): ALDH9A1, 4-trimethylaminobutyraldehyde dehydrogenase (Q29228; by similarity); ALDH2, Aldehyde dehydrogenase, mitochondrial (Q2XQV4; physiological direction left-to-right; by similarity)

Literature: PMID:10702312, PMID:16023116, PMID:4817964, PMID:2071588, PMID:15381418, PMID:30914451, PMID:3510672, PMID:27725774, PMID:13673029, PMID:16663901
